# CSF2 (colony stimulating factor 2)

Organism: Homo sapiens
Source: CollecTRI2
Regulator class: other regulator or complex
Content: signed links from curated resources and from text mining of abstracts (ExTRI2); counts in brackets are statements of an increase or a decrease

Activated targets (1):
- HBG2 (hemoglobin subunit gamma 2): SIGNOR (2 up, 0 down); PMID 2479426

Repressed targets (1):
- VTCN1 (V-set domain containing T cell activation inhibitor 1): GOA
